# Crossover junction endodeoxyribonuclease ruvC (ruvC, b1863, UniProt P0A814); also called Holliday junction nuclease ruvC, Holliday junction resolvase ruvC

Organism: Escherichia coli K-12 MG1655
EC: 3.1.21.10
Location: Cytoplasmic
General function: Involved in nucleic acid binding
Specific function: Nuclease that resolves Holliday junction intermediates in genetic recombination. Cleaves the cruciform structure in supercoiled DNA by nicking to strands with the same polarity at sites symmetrically opposed at the junction in the homologous arms and leaves a 5'-terminal phosphate and a 3'-terminal hydroxyl group

## Gene Ontology
Function: binding; catalytic activity; endodeoxyribonuclease activity; endonuclease activity; hydrolase activity; hydrolase activity, acting on ester bonds; nuclease activity; nucleic acid binding
Process: cellular macromolecule metabolic process; DNA metabolic process; DNA recombination; DNA repair; macromolecule metabolic process; metabolic process

## References
PMID 7923356, PMID 9278503, PMID 1758493, PMID 16738553, PMID 9097040, PMID 1661673, PMID 1657895, PMID 1885548, PMID 9442895